Category: Allanson Pantzar McLeod syndrome
Organism: Homo sapiens
Source: DisGeNet, disease

Members (4):
- ACE, AGT, AGTR1, REN